BRIP1: innate immunity interactions
Curated in InnateDB. Organism: Homo sapiens.

- BRIP1 interacts with CREB1 (physical association; BRIP1 dna). chromatin immunoprecipitation array, lymphocyte, chronic myeloid leukemia cell line, PMID 18160048